# References for The RIC3 Protein (RIC3) Family (TC 8.A.71)

Castelán, F., M. Castillo, J. Mulet, S. Sala, F. Sala, E. Domínguez Del Toro, and M. Criado. (2008). Molecular characterization and localization of the RIC-3 protein, an effector of nicotinic acetylcholine receptor expression. J Neurochem 105: 617-627.
Do, H.Q. and M. Jansen. (2023). Binding motif for RIC-3 chaperon protein in serotonin type 3A receptors. J Gen Physiol 155:.
Halevi, S., L. Yassin, M. Eshel, F. Sala, S. Sala, M. Criado, and M. Treinin. (2003). Conservation within the RIC-3 gene family. Effectors of mammalian nicotinic acetylcholine receptor expression. J. Biol. Chem. 278: 34411-34417.
Loring, R.H. (2022). Speculation on How RIC-3 and Other Chaperones Facilitate α7 Nicotinic Receptor Folding and Assembly. Molecules 27:.
Nishtala, S.N., N. Mnatsakanyan, A. Pandhare, C. Leung, and M. Jansen. (2016). Direct interaction of the resistance to inhibitors of cholinesterase type 3 protein with the serotonin receptor type 3A intracellular domain. J Neurochem 137: 528-538.